CAZyme families acting on lactose
=================================

Family to substrate map curated by dbCAN from CAZy.

GH2: lactose b-1,4-galactosidase (EC 3.2.1.108)
GH50: b-galactosidase (EC 3.2.1.23)